A KEGG ortholog group

Pathways
- Plant hormone signal transduction (map04075)

Name of this ortholog: SAUR family protein
KEGG ortholog K14488
Symbol: SAUR

Genes in model organisms
- Arabidopsis thaliana (thale cress): AT1G16510, AT1G19830, AT1G19840, AT1G20470, AT1G29420, AT1G29430, SAUR63, AT1G29450, AT1G29460, AT1G29490, AT1G29500, SAUR68, AT1G56150, AT1G75580, AT1G75590, AT1G76190, AT1G79130, AT2G16580, AT2G18010, AT2G21200, AT2G21210, AT2G21220, AT2G24400, AT2G28085, AT2G36210, AT2G37030, SAUR36, AT2G46690, SAUR29, SAUR28, SAUR27, SAUR26, AT3G09870, AT3G12830, AT3G20220, AT3G43120, AT3G51200, AT3G53250, AT3G60690, AT3G61900, AT4G00880, AT4G09530, AT4G12410, AT4G13790, AT4G22620, AT4G31320, AT4G34750, AT4G34760, AT4G34770, AT4G34780, AT4G34790, AT4G34800, AT4G34810, SAUR9, AT4G38825, AT4G38840, SAUR15, AT4G38860, AT5G10990, SAUR19, SAUR20, AT5G18030, SAUR22, SAUR23, SAUR24, AT5G20810, SAUR75, AT5G50760, AT5G53590, AT5G66260
- Oryza sativa japonica (Japanese rice): 107275988, 107277215, 107277246, 107278078, 107278279, 107278561, 107278571, 107278576, 107278599, 112936358, 136351286, 136356240, 4328276, 4328277, 4329252, 4329253, 4329459, 4330132, 4330855, 4336520, 4336929, 4337294, 4337295, 4341972, 4342060, 4343214, 4344531, 4346256, 4347154, 4347756, 4347757, 4347758, 4347760, 4347762, 4347763, 4347764, 4347765, 4347766, 4349090, 4352844, 9267097, 9267694, 9267829, 9268586, 9268702, 9268804, 9270862, SAUR39, 9271403, 9271447, 9271608, 9272536

References
- Hagen G and Guilfoyle T. Auxin-responsive gene expression: genes, promoters and regulatory factors. Plant Mol Biol 49:373-85 (2002) doi:10.1023/A:1015207114117
